# PGD2 (made or released through PTGDS)
Organism: Homo sapiens

Receptors in cell-cell communication lists:
1. PTGDR (Prostaglandin D2 receptor): listed by CellChatDB v2, CellPhoneDB v5; Prostaglandin signalling; non-protein signaling; Signaling by Prostaglandin; ligand-receptor; PMID 34949672, 21508345
2. PTGDR2 (Prostaglandin D2 receptor 2): listed by CellChatDB v2, CellPhoneDB v5; Prostaglandin signalling; non-protein signaling; Signaling by Prostaglandin; ligand-receptor; PMID 34949672, 21508345